Target: hsa-miR-302d
Organism: Homo sapiens
Identifier: MIMAT0000718

Regulation collected from pathway and interaction resources:
POU5F1 (POU domain, class 5, transcription factor 1) induces transcription of hsa-miR-302d [ENCODE, TransmiR; PMID 18710938, 18725401, 21151097]
SOX2 (Transcription factor SOX-2) induces transcription of hsa-miR-302d [TransmiR; PMID 18710938, 18725401]
JMJD1C (Jumonji domain-containing protein 1C) induces transcription of hsa-miR-302d [TransmiR; PMID 24318875]
NANOG (Homeobox protein NANOG) induces transcription of hsa-miR-302d [TransmiR; PMID 24040406]
PTEN (Phosphatidylinositol 3,4,5-trisphosphate 3-phosphatase and dual-specificity protein phosphatase PTEN) induces transcription of hsa-miR-302d [TransmiR; PMID 20388916]
SMAD1 (SMAD family member 1) represses transcription of hsa-miR-302d [TransmiR; PMID 22988237]
SMAD4 (SMAD family member 4) represses transcription of hsa-miR-302d [TransmiR; PMID 22988237]
ZFP42 (Zinc finger protein 42 homolog) induces transcription of hsa-miR-302d [TransmiR; PMID 18725401]